Network: DNA end resection and RPA loading
KEGG network element N01446, Homo sapiens
Type: Reference

[Definition]
MRN == CtIP == BRCA1+BARD1 == UIMC1+ABRAXAS+BABAM1+BRE+BRCC3 -> BLM,WRN+DNA2+MRN == RPA

[Steps]
1. MRN (MRE11+RAD50+NBN) forms a complex with CtIP (RBBP8).
2. CtIP forms a complex with BRCA1+BARD1.
3. BRCA1+BARD1 forms a complex with UIMC1+ABRAXAS+BABAM1+BRE+BRCC3 (UIMC1+ABRAXAS1+BABAM1+BABAM2+BRCC3).
4. UIMC1+ABRAXAS+BABAM1+BRE+BRCC3 activates BLM,WRN+DNA2+MRN (BLM, WRN+DNA2+MRE11+RAD50+NBN).
5. BLM,WRN+DNA2+MRN forms a complex with RPA (RPA1+RPA2+RPA3+RPA4).

[Genes]
* MRE11; MRE11 homolog, double strand break repair nuclease (GeneID 4361)
* RAD50; RAD50 double strand break repair protein (GeneID 10111)
* NBN; nibrin (GeneID 4683)
* RBBP8; RB binding protein 8, endonuclease (GeneID 5932)
* BRCA1; BRCA1 DNA repair associated (GeneID 672)
* BARD1; BRCA1 associated RING domain 1 (GeneID 580)
* UIMC1; ubiquitin interaction motif containing 1 (GeneID 51720)
* ABRAXAS1; abraxas 1, BRCA1 A complex subunit (GeneID 84142)
* BABAM1; BRISC and BRCA1 A complex member 1 (GeneID 29086)
* BABAM2; BRISC and BRCA1 A complex member 2 (GeneID 9577)
* BRCC3; BRCA1/BRCA2-containing complex subunit 3 (GeneID 79184)
* BLM; BLM RecQ like helicase (GeneID 641)
* WRN; WRN RecQ like helicase (GeneID 7486)
* DNA2; DNA replication helicase/nuclease 2 (GeneID 1763)
* RPA1; replication protein A1 (GeneID 6117)
* RPA2; replication protein A2 (GeneID 6118)
* RPA3; replication protein A3 (GeneID 6119)
* RPA4; replication protein A4 (GeneID 29935)

[Network maps]
* Double-strand break repair (nt06506)

[Pathways]
* Homologous recombination (hsa03440)

[References]
* Rahimian E et al. DNA repair pathways as guardians of the genome: Therapeutic potential and possible prognostic role in hematologic neoplasms. DNA Repair (Amst) 96:102951 (2020) doi:10.1016/j.dnarep.2020.102951
* Mota MBS et al. DNA damage response and repair in perspective: Aedes aegypti, Drosophila melanogaster and Homo sapiens. Parasit Vectors 12:533 (2019) doi:10.1186/s13071-019-3792-1
* Sun Y et al. Structural basis of homologous recombination. Cell Mol Life Sci 77:3-18 (2020) doi:10.1007/s00018-019-03365-1
* Sullivan MR and Bernstein KA. RAD-ical New Insights into RAD51 Regulation. Genes (Basel) 9:629 (2018) doi:10.3390/genes9120629
